RPS19
Organism: Homo sapiens
Protein name: Small ribosomal subunit protein eS19

Receptors in cell-cell communication lists:
- C5AR1 (C5a anaphylatoxin chemotactic receptor 1): listed by CellPhoneDB (via LIANA), ConnectomeDB2025, EMBRACE (via LIANA), Guide to Pharmacology (via LIANA), ICELLNET v2, LIANA consensus, LRdb, NicheNet v1, NicheNet v2, OmniPath ligrecextra, Ramilowski 2015, Raredon 2019, connectomeDB2020, iTALK; Innate immune: Complement; secreted ligand; literature supported; stimulation; Complement; PMID 11107061, 11733378, 16189514
- CD4 (T-cell surface glycoprotein CD4): listed by NicheNet v1; predicted
- ICAM1 (Intercellular adhesion molecule 1): listed by NicheNet v1; predicted
- ITGA4 (Integrin alpha-4): listed by NicheNet v1; predicted
- RPSA (Small ribosomal subunit protein uS2): listed by NicheNet v1; predicted
- VCAM1 (Vascular cell adhesion protein 1): listed by NicheNet v1; predicted